COL10A1
Type: protein
Organism: Homo sapiens
Identifier: Q03692
Protein name: Collagen alpha-1(X) chain

Curated causal relations that act on it:
1. EGR1 (Early growth response protein 1) increases the expression of COL10A1 by transcriptional regulation (indirect).
  Evidence (PMID 21931594; Homo sapiens; Regulation): Egr-1 induced a time-dependent ECM gene expression program, with the number of ECM genes increasing >2.5-fold (from 16 to 41) between 24 and 48 h. Genes in this group include those coding for multiple collagens (COL4A1, COL4A2, COL11A1, COL7A1, COL10A1)
2. SIRT1 (NAD-dependent protein deacetylase sirtuin-1) represses the expression of COL10A1 by transcriptional regulation (indirect).
  Evidence (PMID 21337390; Homo sapiens): The inhibition of SIRT1 by siRNA induced OA-like gene expression changes, namely the significant down-regulation of aggrecan and up-regulation of COL10A1 and ADAMTS-5.